PCGF6 (polycomb group ring finger 6)
Homo sapiens, CollecTRI2

Regulator class: DNA-binding transcription factor
Content: signed links from curated resources and from text mining of abstracts (ExTRI2); counts in brackets are statements of an increase or a decrease

Activated targets (4):
- MAZ (MYC associated zinc finger protein): ExTRI2 (3 up, 0 down); PMID 36890610
- NANOG (Nanog homeobox): ExTRI2; PMID 27247273
- POU5F1 (POU class 5 homeobox 1): ExTRI2; PMID 27247273
- SOX2 (SRY-box transcription factor 2): ExTRI2 (4 up, 0 down); PMID 35933409, 27247273

Repressed targets (1):
- KLF18 (KLF transcription factor 18): ExTRI2; PMID 35915272

Targets with no sign in the literature, given a positive sign by the database's default rules (2):
- LIN28A (lin-28 RNA binding posttranscriptional regulator A): ExTRI2; PMID 27247273
- CDK4 (cyclin dependent kinase 4): ExTRI2; PMID 36890610
